One subsystem of Published model iRS1597, a genome-scale metabolic model of Arabidopsis thaliana: 4 reactions and 4 genes.
The model file names no subsystems; reactions are grouped by the subsystem or pathway that their identifiers have in BiGG, VMH, KEGG or MetaCyc, so a group may be only a fragment of its pathway.

1. octanoyl-[acp]:protein N6-octanoyltransferase
   Octanoyl-[acp] + Apoprotein → Acyl-carrier protein + Protein N6-(octanoyl)lysine  (cytoplasm)
   Genes: LIP2 or AT4G31050

2. lipoyl-[acp]:protein N6-lipoyltransferase
   Acyl-carrier protein + Protein N6-(lipoyl)lysine → Lipoyl-[acp] + Apoprotein  (cytoplasm)
   Genes: LIP2 or AT4G31050

3. protein N6-(octanoyl)lysine:sulfur sulfurtransferase
   L-Methionine + 5'-Deoxyadenosine + Protein N6-(lipoyl)lysine → S-Adenosyl-L-methionine + 2 Sulfur + Protein N6-(octanoyl)lysine  (cytoplasm)
   Genes: LIP1 or AT5G08415

4. octanoyl-[acp]:sulfur sulfurtransferase
   S-Adenosyl-L-methionine + 2 Sulfur + Octanoyl-[acp] → L-Methionine + 5'-Deoxyadenosine + Lipoyl-[acp]  (cytoplasm)
   Genes: LIP1 or AT5G08415

Subsystem: Lipoic acid metabolism